1-Butanol (part 5 of 5)
Homo sapiens, Comparative Toxicogenomics Database, MeSH D020001

- [[Gasoline co-treated with 1-Butanol] results in increased abundance of [Particulate Matter co-treated with Polycyclic Aromatic Hydrocarbons]] which results in decreased expression of SGPP2 mRNA (PMID 29432896)
- [[Gasoline co-treated with 1-Butanol] results in increased abundance of [Particulate Matter co-treated with Polycyclic Aromatic Hydrocarbons]] which results in increased expression of SGSH mRNA (PMID 29432896)
- [[Gasoline co-treated with 1-Butanol] results in increased abundance of [Particulate Matter co-treated with Polycyclic Aromatic Hydrocarbons]] which results in increased expression of SH2B3 mRNA (PMID 29432896)
- [[Gasoline co-treated with 1-Butanol] results in increased abundance of [Particulate Matter co-treated with Polycyclic Aromatic Hydrocarbons]] which results in increased expression of SH3KBP1 mRNA (PMID 29432896)
- [[Gasoline co-treated with 1-Butanol] results in increased abundance of [Particulate Matter co-treated with Polycyclic Aromatic Hydrocarbons]] which results in increased expression of SH3PXD2A mRNA (PMID 29432896)
- [[Gasoline co-treated with 1-Butanol] results in increased abundance of [Particulate Matter co-treated with Polycyclic Aromatic Hydrocarbons]] which results in increased expression of SH3TC1 mRNA (PMID 29432896)
- [[Gasoline co-treated with 1-Butanol] results in increased abundance of [Particulate Matter co-treated with Polycyclic Aromatic Hydrocarbons]] which results in increased expression of SHMT2 mRNA (PMID 29432896)
- [[Gasoline co-treated with 1-Butanol] results in increased abundance of [Particulate Matter co-treated with Polycyclic Aromatic Hydrocarbons]] which results in increased expression of SIK1 mRNA (PMID 29432896)
- [[Gasoline co-treated with 1-Butanol] results in increased abundance of [Particulate Matter co-treated with Polycyclic Aromatic Hydrocarbons]] which results in increased expression of SINHCAF mRNA (PMID 29432896)
- [[Gasoline co-treated with 1-Butanol] results in increased abundance of [Particulate Matter co-treated with Polycyclic Aromatic Hydrocarbons]] which results in decreased expression of SIPA1 mRNA (PMID 29432896)
- [[Gasoline co-treated with 1-Butanol] results in increased abundance of [Particulate Matter co-treated with Polycyclic Aromatic Hydrocarbons]] which results in increased expression of SIVA1 mRNA (PMID 29432896)
- [[Gasoline co-treated with 1-Butanol] results in increased abundance of [Particulate Matter co-treated with Polycyclic Aromatic Hydrocarbons]] which results in decreased expression of SLC16A14 mRNA (PMID 29432896)
- [[Gasoline co-treated with 1-Butanol] results in increased abundance of [Particulate Matter co-treated with Polycyclic Aromatic Hydrocarbons]] which results in increased expression of SLC16A5 mRNA (PMID 29432896)
- [[Gasoline co-treated with 1-Butanol] results in increased abundance of [Particulate Matter co-treated with Polycyclic Aromatic Hydrocarbons]] which results in increased expression of SLC20A1 mRNA (PMID 29432896)
- [[Gasoline co-treated with 1-Butanol] results in increased abundance of [Particulate Matter co-treated with Polycyclic Aromatic Hydrocarbons]] which results in increased expression of SLC22A23 mRNA (PMID 29432896)
- [[Gasoline co-treated with 1-Butanol] results in increased abundance of [Particulate Matter co-treated with Polycyclic Aromatic Hydrocarbons]] which results in decreased expression of SLC26A6 mRNA (PMID 29432896)
- [[Gasoline co-treated with 1-Butanol] results in increased abundance of [Particulate Matter co-treated with Polycyclic Aromatic Hydrocarbons]] which results in increased expression of SLC30A1 mRNA (PMID 29432896)
- [[Gasoline co-treated with 1-Butanol] results in increased abundance of [Particulate Matter co-treated with Polycyclic Aromatic Hydrocarbons]] which results in decreased expression of SLC35A1 mRNA (PMID 29432896)
- [[Gasoline co-treated with 1-Butanol] results in increased abundance of [Particulate Matter co-treated with Polycyclic Aromatic Hydrocarbons]] which results in increased expression of SLC3A2 mRNA (PMID 29432896)
- [[Gasoline co-treated with 1-Butanol] results in increased abundance of [Particulate Matter co-treated with Polycyclic Aromatic Hydrocarbons]] which results in decreased expression of SLC44A1 mRNA (PMID 29432896)
- [[Gasoline co-treated with 1-Butanol] results in increased abundance of [Particulate Matter co-treated with Polycyclic Aromatic Hydrocarbons]] which results in decreased expression of SLC44A4 mRNA (PMID 29432896)
- [[Gasoline co-treated with 1-Butanol] results in increased abundance of [Particulate Matter co-treated with Polycyclic Aromatic Hydrocarbons]] which results in decreased expression of SLC4A5 mRNA (PMID 29432896)
- [[Gasoline co-treated with 1-Butanol] results in increased abundance of [Particulate Matter co-treated with Polycyclic Aromatic Hydrocarbons]] which results in increased expression of SLC6A9 mRNA (PMID 29432896)
- [[Gasoline co-treated with 1-Butanol] results in increased abundance of [Particulate Matter co-treated with Polycyclic Aromatic Hydrocarbons]] which results in decreased expression of SLC71A3P mRNA (PMID 29432896)
- [[Gasoline co-treated with 1-Butanol] results in increased abundance of [Particulate Matter co-treated with Polycyclic Aromatic Hydrocarbons]] which results in increased expression of SLC7A5 mRNA (PMID 29432896)
- [[Gasoline co-treated with 1-Butanol] results in increased abundance of [Particulate Matter co-treated with Polycyclic Aromatic Hydrocarbons]] which results in increased expression of SMAD3 mRNA (PMID 29432896)
- [[Gasoline co-treated with 1-Butanol] results in increased abundance of [Particulate Matter co-treated with Polycyclic Aromatic Hydrocarbons]] which results in increased expression of SMARCB1 mRNA (PMID 29432896)
- [[Gasoline co-treated with 1-Butanol] results in increased abundance of [Particulate Matter co-treated with Polycyclic Aromatic Hydrocarbons]] which results in increased expression of SNAI2 mRNA (PMID 29432896)
- [[Gasoline co-treated with 1-Butanol] results in increased abundance of [Particulate Matter co-treated with Polycyclic Aromatic Hydrocarbons]] which results in increased expression of SNHG7 mRNA (PMID 29432896)
- [[Gasoline co-treated with 1-Butanol] results in increased abundance of [Particulate Matter co-treated with Polycyclic Aromatic Hydrocarbons]] which results in increased expression of SNORD104 mRNA (PMID 29432896)
- [[Gasoline co-treated with 1-Butanol] results in increased abundance of [Particulate Matter co-treated with Polycyclic Aromatic Hydrocarbons]] which results in decreased expression of SNRPGP15 mRNA (PMID 29432896)
- [[Gasoline co-treated with 1-Butanol] results in increased abundance of [Particulate Matter co-treated with Polycyclic Aromatic Hydrocarbons]] which results in increased expression of SNU13 mRNA (PMID 29432896)
- [[Gasoline co-treated with 1-Butanol] results in increased abundance of [Particulate Matter co-treated with Polycyclic Aromatic Hydrocarbons]] which results in decreased expression of SORT1 mRNA (PMID 29432896)
- [[Gasoline co-treated with 1-Butanol] results in increased abundance of [Particulate Matter co-treated with Polycyclic Aromatic Hydrocarbons]] which results in increased expression of SOX15 mRNA (PMID 29432896)
- [[Gasoline co-treated with 1-Butanol] results in increased abundance of [Particulate Matter co-treated with Polycyclic Aromatic Hydrocarbons]] which results in increased expression of SOX7 mRNA (PMID 29432896)
- [[Gasoline co-treated with 1-Butanol] results in increased abundance of [Particulate Matter co-treated with Polycyclic Aromatic Hydrocarbons]] which results in decreased expression of SP1 mRNA (PMID 29432896)
- [[Gasoline co-treated with 1-Butanol] results in increased abundance of [Particulate Matter co-treated with Polycyclic Aromatic Hydrocarbons]] which results in decreased expression of SPC24 mRNA (PMID 29432896)
- [[Gasoline co-treated with 1-Butanol] results in increased abundance of [Particulate Matter co-treated with Polycyclic Aromatic Hydrocarbons]] which results in decreased expression of SPDYE8 mRNA (PMID 29432896)
- [[Gasoline co-treated with 1-Butanol] results in increased abundance of [Particulate Matter co-treated with Polycyclic Aromatic Hydrocarbons]] which results in increased expression of SPHK1 mRNA (PMID 29432896)
- [[Gasoline co-treated with 1-Butanol] results in increased abundance of [Particulate Matter co-treated with Polycyclic Aromatic Hydrocarbons]] which results in increased expression of SPINT1 mRNA (PMID 29432896)
- [[Gasoline co-treated with 1-Butanol] results in increased abundance of [Particulate Matter co-treated with Polycyclic Aromatic Hydrocarbons]] which results in increased expression of SPINT2 mRNA (PMID 29432896)
- [[Gasoline co-treated with 1-Butanol] results in increased abundance of [Particulate Matter co-treated with Polycyclic Aromatic Hydrocarbons]] which results in increased expression of SPOCD1 mRNA (PMID 29432896)
- [[Gasoline co-treated with 1-Butanol] results in increased abundance of [Particulate Matter co-treated with Polycyclic Aromatic Hydrocarbons]] which results in decreased expression of SPOUT1 mRNA (PMID 29432896)
- [[Gasoline co-treated with 1-Butanol] results in increased abundance of [Particulate Matter co-treated with Polycyclic Aromatic Hydrocarbons]] which results in increased expression of SPSB1 mRNA (PMID 29432896)
- [[Gasoline co-treated with 1-Butanol] results in increased abundance of [Particulate Matter co-treated with Polycyclic Aromatic Hydrocarbons]] which results in increased expression of SPTAN1 mRNA (PMID 29432896)
- [[Gasoline co-treated with 1-Butanol] results in increased abundance of [Particulate Matter co-treated with Polycyclic Aromatic Hydrocarbons]] which results in increased expression of SRXN1 mRNA (PMID 29432896)
- [[Gasoline co-treated with 1-Butanol] results in increased abundance of [Particulate Matter co-treated with Polycyclic Aromatic Hydrocarbons]] which results in increased expression of ST14 mRNA (PMID 29432896)
- [[Gasoline co-treated with 1-Butanol] results in increased abundance of [Particulate Matter co-treated with Polycyclic Aromatic Hydrocarbons]] which results in increased expression of STARD10 mRNA (PMID 29432896)
- 1-Butanol inhibits the reaction [Tretinoin results in increased activity of STS protein] (PMID 16178010)
- [[Gasoline co-treated with 1-Butanol] results in increased abundance of [Particulate Matter co-treated with Polycyclic Aromatic Hydrocarbons]] which results in increased expression of STXBP2 mRNA (PMID 29432896)
- [[Gasoline co-treated with 1-Butanol] results in increased abundance of [Particulate Matter co-treated with Polycyclic Aromatic Hydrocarbons]] which results in decreased expression of SVEP1 mRNA (PMID 29432896)
- [[Gasoline co-treated with 1-Butanol] results in increased abundance of [Particulate Matter co-treated with Polycyclic Aromatic Hydrocarbons]] which results in increased expression of SYVN1 mRNA (PMID 29432896)
- [[Gasoline co-treated with 1-Butanol] results in increased abundance of [Particulate Matter co-treated with Polycyclic Aromatic Hydrocarbons]] which results in increased expression of TACC2 mRNA (PMID 29432896)
- [[Gasoline co-treated with 1-Butanol] results in increased abundance of [Particulate Matter co-treated with Polycyclic Aromatic Hydrocarbons]] which results in increased expression of TACSTD2 mRNA (PMID 29432896)
- [[Gasoline co-treated with 1-Butanol] results in increased abundance of [Particulate Matter co-treated with Polycyclic Aromatic Hydrocarbons]] which results in increased expression of TAGLN mRNA (PMID 29432896)
- [[Gasoline co-treated with 1-Butanol] results in increased abundance of [Particulate Matter co-treated with Polycyclic Aromatic Hydrocarbons]] which results in increased expression of TAGLN2 mRNA (PMID 29432896)
- [[Gasoline co-treated with 1-Butanol] results in increased abundance of [Particulate Matter co-treated with Polycyclic Aromatic Hydrocarbons]] which results in increased expression of TAPBP mRNA (PMID 29432896)
- [[Gasoline co-treated with 1-Butanol] results in increased abundance of [Particulate Matter co-treated with Polycyclic Aromatic Hydrocarbons]] which results in decreased expression of TBC1D31 mRNA (PMID 29432896)
- [[Gasoline co-treated with 1-Butanol] results in increased abundance of [Particulate Matter co-treated with Polycyclic Aromatic Hydrocarbons]] which results in decreased expression of TBC1D32 mRNA (PMID 29432896)
- [[Gasoline co-treated with 1-Butanol] results in increased abundance of [Particulate Matter co-treated with Polycyclic Aromatic Hydrocarbons]] which results in increased expression of TERC mRNA (PMID 29432896)
- [[Gasoline co-treated with 1-Butanol] results in increased abundance of [Particulate Matter co-treated with Polycyclic Aromatic Hydrocarbons]] which results in increased expression of TFAP2A mRNA (PMID 29432896)
- [[Gasoline co-treated with 1-Butanol] results in increased abundance of [Particulate Matter co-treated with Polycyclic Aromatic Hydrocarbons]] which results in decreased expression of TFB1M mRNA (PMID 29432896)
- [[Gasoline co-treated with 1-Butanol] results in increased abundance of [Particulate Matter co-treated with Polycyclic Aromatic Hydrocarbons]] which results in decreased expression of TFPI mRNA (PMID 29432896)
- [[Gasoline co-treated with 1-Butanol] results in increased abundance of [Particulate Matter co-treated with Polycyclic Aromatic Hydrocarbons]] which results in increased expression of TGFA mRNA (PMID 29432896)
- [[Gasoline co-treated with 1-Butanol] results in increased abundance of [Particulate Matter co-treated with Polycyclic Aromatic Hydrocarbons]] which results in decreased expression of TGFBR2 mRNA (PMID 29432896)
- [[Gasoline co-treated with 1-Butanol] results in increased abundance of [Particulate Matter co-treated with Polycyclic Aromatic Hydrocarbons]] which results in decreased expression of TGFBR3 mRNA (PMID 29432896)
- [[Gasoline co-treated with 1-Butanol] results in increased abundance of [Particulate Matter co-treated with Polycyclic Aromatic Hydrocarbons]] which results in decreased expression of TGM2 mRNA (PMID 29432896)
- [[Gasoline co-treated with 1-Butanol] results in increased abundance of [Particulate Matter co-treated with Polycyclic Aromatic Hydrocarbons]] which results in increased expression of THBD mRNA (PMID 29432896)
- [[Gasoline co-treated with 1-Butanol] results in increased abundance of [Particulate Matter co-treated with Polycyclic Aromatic Hydrocarbons]] which results in decreased expression of TIMM22 mRNA (PMID 29432896)
- [[Gasoline co-treated with 1-Butanol] results in increased abundance of [Particulate Matter co-treated with Polycyclic Aromatic Hydrocarbons]] which results in increased expression of TIMM44 mRNA (PMID 29432896)
- [[Gasoline co-treated with 1-Butanol] results in increased abundance of [Particulate Matter co-treated with Polycyclic Aromatic Hydrocarbons]] which results in increased expression of TINAGL1 mRNA (PMID 29432896)
- [[Gasoline co-treated with 1-Butanol] results in increased abundance of [Particulate Matter co-treated with Polycyclic Aromatic Hydrocarbons]] which results in increased expression of TIPARP mRNA (PMID 29432896)
- [[Gasoline co-treated with 1-Butanol] results in increased abundance of [Particulate Matter co-treated with Polycyclic Aromatic Hydrocarbons]] which results in increased expression of TKT mRNA (PMID 29432896)
- [[Gasoline co-treated with 1-Butanol] results in increased abundance of [Particulate Matter co-treated with Polycyclic Aromatic Hydrocarbons]] which results in increased expression of TMC6 mRNA (PMID 29432896)
- [[Gasoline co-treated with 1-Butanol] results in increased abundance of [Particulate Matter co-treated with Polycyclic Aromatic Hydrocarbons]] which results in decreased expression of TMEM106A mRNA (PMID 29432896)
- [[Gasoline co-treated with 1-Butanol] results in increased abundance of [Particulate Matter co-treated with Polycyclic Aromatic Hydrocarbons]] which results in decreased expression of TMEM126B mRNA (PMID 29432896)
- [[Gasoline co-treated with 1-Butanol] results in increased abundance of [Particulate Matter co-treated with Polycyclic Aromatic Hydrocarbons]] which results in increased expression of TMEM134 mRNA (PMID 29432896)
- [[Gasoline co-treated with 1-Butanol] results in increased abundance of [Particulate Matter co-treated with Polycyclic Aromatic Hydrocarbons]] which results in decreased expression of TMEM191A mRNA (PMID 29432896)
- [[Gasoline co-treated with 1-Butanol] results in increased abundance of [Particulate Matter co-treated with Polycyclic Aromatic Hydrocarbons]] which results in decreased expression of TMEM205 mRNA (PMID 29432896)
- [[Gasoline co-treated with 1-Butanol] results in increased abundance of [Particulate Matter co-treated with Polycyclic Aromatic Hydrocarbons]] which results in decreased expression of TMEM256 mRNA (PMID 29432896)
- [[Gasoline co-treated with 1-Butanol] results in increased abundance of [Particulate Matter co-treated with Polycyclic Aromatic Hydrocarbons]] which results in increased expression of TMEM259 mRNA (PMID 29432896)
- [[Gasoline co-treated with 1-Butanol] results in increased abundance of [Particulate Matter co-treated with Polycyclic Aromatic Hydrocarbons]] which results in decreased expression of TMEM50B mRNA (PMID 29432896)
- [[Gasoline co-treated with 1-Butanol] results in increased abundance of [Particulate Matter co-treated with Polycyclic Aromatic Hydrocarbons]] which results in increased expression of TMEM54 mRNA (PMID 29432896)
- [[Gasoline co-treated with 1-Butanol] results in increased abundance of [Particulate Matter co-treated with Polycyclic Aromatic Hydrocarbons]] which results in increased expression of TNC mRNA (PMID 29432896)
- [[Gasoline co-treated with 1-Butanol] results in increased abundance of [Particulate Matter co-treated with Polycyclic Aromatic Hydrocarbons]] which results in increased expression of TNFAIP3 mRNA (PMID 29432896)
- [[Gasoline co-treated with 1-Butanol] results in increased abundance of [Particulate Matter co-treated with Polycyclic Aromatic Hydrocarbons]] which results in decreased expression of TNFAIP8L3 mRNA (PMID 29432896)
- [[Gasoline co-treated with 1-Butanol] results in increased abundance of [Particulate Matter co-treated with Polycyclic Aromatic Hydrocarbons]] which results in increased expression of TNFRSF6B mRNA (PMID 29432896)
- [[Gasoline co-treated with 1-Butanol] results in increased abundance of [Particulate Matter co-treated with Polycyclic Aromatic Hydrocarbons]] which results in decreased expression of TNS3 mRNA (PMID 29432896)
- [[Gasoline co-treated with 1-Butanol] results in increased abundance of [Particulate Matter co-treated with Polycyclic Aromatic Hydrocarbons]] which results in increased expression of TOR1A mRNA (PMID 29432896)
- [[Gasoline co-treated with 1-Butanol] results in increased abundance of [Particulate Matter co-treated with Polycyclic Aromatic Hydrocarbons]] which results in increased expression of TP63 mRNA (PMID 29432896)
- [[Gasoline co-treated with 1-Butanol] results in increased abundance of [Particulate Matter co-treated with Polycyclic Aromatic Hydrocarbons]] which results in increased expression of TPD52L1 mRNA (PMID 29432896)
- [[Gasoline co-treated with 1-Butanol] results in increased abundance of [Particulate Matter co-treated with Polycyclic Aromatic Hydrocarbons]] which results in increased expression of TPM4 mRNA (PMID 29432896)
- [[Gasoline co-treated with 1-Butanol] results in increased abundance of [Particulate Matter co-treated with Polycyclic Aromatic Hydrocarbons]] which results in increased expression of TRAK1 mRNA (PMID 29432896)
- [[Gasoline co-treated with 1-Butanol] results in increased abundance of [Particulate Matter co-treated with Polycyclic Aromatic Hydrocarbons]] which results in decreased expression of TRAPPC3 mRNA (PMID 29432896)
- [[Gasoline co-treated with 1-Butanol] results in increased abundance of [Particulate Matter co-treated with Polycyclic Aromatic Hydrocarbons]] which results in decreased expression of TRGV5 mRNA (PMID 29432896)
- [[Gasoline co-treated with 1-Butanol] results in increased abundance of [Particulate Matter co-treated with Polycyclic Aromatic Hydrocarbons]] which results in increased expression of TRIB1 mRNA (PMID 29432896)
- [[Gasoline co-treated with 1-Butanol] results in increased abundance of [Particulate Matter co-treated with Polycyclic Aromatic Hydrocarbons]] which results in increased expression of TRIM47 mRNA (PMID 29432896)
- [[Gasoline co-treated with 1-Butanol] results in increased abundance of [Particulate Matter co-treated with Polycyclic Aromatic Hydrocarbons]] which results in increased expression of TRIOBP mRNA (PMID 29432896)
- [[Gasoline co-treated with 1-Butanol] results in increased abundance of [Particulate Matter co-treated with Polycyclic Aromatic Hydrocarbons]] which results in increased expression of TRMT1 mRNA (PMID 29432896)
- [[Gasoline co-treated with 1-Butanol] results in increased abundance of [Particulate Matter co-treated with Polycyclic Aromatic Hydrocarbons]] which results in decreased expression of TRPT1 mRNA (PMID 29432896)
- [[Gasoline co-treated with 1-Butanol] results in increased abundance of [Particulate Matter co-treated with Polycyclic Aromatic Hydrocarbons]] which results in increased expression of TSEN54 mRNA (PMID 29432896)
- [[Gasoline co-treated with 1-Butanol] results in increased abundance of [Particulate Matter co-treated with Polycyclic Aromatic Hydrocarbons]] which results in increased expression of TSPO mRNA (PMID 29432896)
- [[Gasoline co-treated with 1-Butanol] results in increased abundance of [Particulate Matter co-treated with Polycyclic Aromatic Hydrocarbons]] which results in increased expression of TTLL12 mRNA (PMID 29432896)
- [[Gasoline co-treated with 1-Butanol] results in increased abundance of [Particulate Matter co-treated with Polycyclic Aromatic Hydrocarbons]] which results in increased expression of TUBB6 mRNA (PMID 29432896)
- [[Gasoline co-treated with 1-Butanol] results in increased abundance of [Particulate Matter co-treated with Polycyclic Aromatic Hydrocarbons]] which results in increased expression of TUFM mRNA (PMID 29432896)
- [[Gasoline co-treated with 1-Butanol] results in increased abundance of [Particulate Matter co-treated with Polycyclic Aromatic Hydrocarbons]] which results in decreased expression of TXNIP mRNA (PMID 29432896)
- [[Gasoline co-treated with 1-Butanol] results in increased abundance of [Particulate Matter co-treated with Polycyclic Aromatic Hydrocarbons]] which results in increased expression of TXNRD1 mRNA (PMID 29432896)
- [[Gasoline co-treated with 1-Butanol] results in increased abundance of [Particulate Matter co-treated with Polycyclic Aromatic Hydrocarbons]] which results in increased expression of TYSND1 mRNA (PMID 29432896)
- [[Gasoline co-treated with 1-Butanol] results in increased abundance of [Particulate Matter co-treated with Polycyclic Aromatic Hydrocarbons]] which results in decreased expression of UBAC2 mRNA (PMID 29432896)
- [[Gasoline co-treated with 1-Butanol] results in increased abundance of [Particulate Matter co-treated with Polycyclic Aromatic Hydrocarbons]] which results in increased expression of UBAP1 mRNA (PMID 29432896)
- [[Gasoline co-treated with 1-Butanol] results in increased abundance of [Particulate Matter co-treated with Polycyclic Aromatic Hydrocarbons]] which results in decreased expression of UBL4A mRNA (PMID 29432896)
- [[Gasoline co-treated with 1-Butanol] results in increased abundance of [Particulate Matter co-treated with Polycyclic Aromatic Hydrocarbons]] which results in decreased expression of UPF2 mRNA (PMID 29432896)
- [[Gasoline co-treated with 1-Butanol] results in increased abundance of [Particulate Matter co-treated with Polycyclic Aromatic Hydrocarbons]] which results in decreased expression of VCAN mRNA (PMID 29432896)
- [[Gasoline co-treated with 1-Butanol] results in increased abundance of [Particulate Matter co-treated with Polycyclic Aromatic Hydrocarbons]] which results in increased expression of VPS25 mRNA (PMID 29432896)
- [[Gasoline co-treated with 1-Butanol] results in increased abundance of [Particulate Matter co-treated with Polycyclic Aromatic Hydrocarbons]] which results in decreased expression of VPS41 mRNA (PMID 29432896)
- [[Gasoline co-treated with 1-Butanol] results in increased abundance of [Particulate Matter co-treated with Polycyclic Aromatic Hydrocarbons]] which results in increased expression of WARS1 mRNA (PMID 29432896)
- [[Gasoline co-treated with 1-Butanol] results in increased abundance of [Particulate Matter co-treated with Polycyclic Aromatic Hydrocarbons]] which results in increased expression of WASF2 mRNA (PMID 29432896)
- [[Gasoline co-treated with 1-Butanol] results in increased abundance of [Particulate Matter co-treated with Polycyclic Aromatic Hydrocarbons]] which results in increased expression of WDR1 mRNA (PMID 29432896)
- [[Gasoline co-treated with 1-Butanol] results in increased abundance of [Particulate Matter co-treated with Polycyclic Aromatic Hydrocarbons]] which results in increased expression of WRAP73 mRNA (PMID 29432896)
- [[Gasoline co-treated with 1-Butanol] results in increased abundance of [Particulate Matter co-treated with Polycyclic Aromatic Hydrocarbons]] which results in increased expression of XBP1 mRNA (PMID 29432896)
- [[Gasoline co-treated with 1-Butanol] results in increased abundance of [Particulate Matter co-treated with Polycyclic Aromatic Hydrocarbons]] which results in increased expression of YARS1 mRNA (PMID 29432896)
- [[Gasoline co-treated with 1-Butanol] results in increased abundance of [Particulate Matter co-treated with Polycyclic Aromatic Hydrocarbons]] which results in decreased expression of ZBTB16 mRNA (PMID 29432896)
- [[Gasoline co-treated with 1-Butanol] results in increased abundance of [Particulate Matter co-treated with Polycyclic Aromatic Hydrocarbons]] which results in decreased expression of ZBTB8OS mRNA (PMID 29432896)
- [[Gasoline co-treated with 1-Butanol] results in increased abundance of [Particulate Matter co-treated with Polycyclic Aromatic Hydrocarbons]] which results in increased expression of ZFAS1 mRNA (PMID 29432896)
- [[Gasoline co-treated with 1-Butanol] results in increased abundance of [Particulate Matter co-treated with Polycyclic Aromatic Hydrocarbons]] which results in increased expression of ZMAT3 mRNA (PMID 29432896)
- [[Gasoline co-treated with 1-Butanol] results in increased abundance of [Particulate Matter co-treated with Polycyclic Aromatic Hydrocarbons]] which results in decreased expression of ZNF22 mRNA (PMID 29432896)
- [[Gasoline co-treated with 1-Butanol] results in increased abundance of [Particulate Matter co-treated with Polycyclic Aromatic Hydrocarbons]] which results in decreased expression of ZNF318 mRNA (PMID 29432896)
- [[Gasoline co-treated with 1-Butanol] results in increased abundance of [Particulate Matter co-treated with Polycyclic Aromatic Hydrocarbons]] which results in increased expression of ZNF394 mRNA (PMID 29432896)
- [[Gasoline co-treated with 1-Butanol] results in increased abundance of [Particulate Matter co-treated with Polycyclic Aromatic Hydrocarbons]] which results in decreased expression of ZNF511 mRNA (PMID 29432896)
- [[Gasoline co-treated with 1-Butanol] results in increased abundance of [Particulate Matter co-treated with Polycyclic Aromatic Hydrocarbons]] which results in increased expression of ZNF598 mRNA (PMID 29432896)
- [[Gasoline co-treated with 1-Butanol] results in increased abundance of [Particulate Matter co-treated with Polycyclic Aromatic Hydrocarbons]] which results in decreased expression of ZNF672 mRNA (PMID 29432896)
- [[Gasoline co-treated with 1-Butanol] results in increased abundance of [Particulate Matter co-treated with Polycyclic Aromatic Hydrocarbons]] which results in decreased expression of ZNF93 mRNA (PMID 29432896)
- [[Gasoline co-treated with 1-Butanol] results in increased abundance of [Particulate Matter co-treated with Polycyclic Aromatic Hydrocarbons]] which results in increased expression of ZYX mRNA (PMID 29432896)

Effects on cell and tissue processes:
- 1-Butanol inhibits the reaction [Carbachol results in increased cell population proliferation], in Astrocytes, Cell Line, Tumor (PMID 15255942)
- [[Gasoline co-treated with 1-Butanol] results in increased abundance of [Particulate Matter co-treated with Polycyclic Aromatic Hydrocarbons]] which results in increased positive regulation of cell death, in Lung, Epithelial Cells, Cell Line (PMID 29432896)
- [[Gasoline co-treated with 1-Butanol] results in increased abundance of [Particulate Matter co-treated with Polycyclic Aromatic Hydrocarbons]] which affects positive regulation of cell population proliferation, in Lung, Epithelial Cells, Cell Line (PMID 29432896)
- 1-Butanol results in decreased response to oxidative stress, in Coronary Vessels, Myocytes, Smooth Muscle (PMID 12135321)
